Kinetic measurements of one enzymatic reaction
Erwinia carotovora: carboxymethylproline synthase (EC 2.3.1.226), carB (Q9XB60). Source: Carboxymethylproline synthase from Pectobacterium carotorova: a multifaceted member of the crotonase superfamily (PMID 15595850).
  forward direction; rate law Michaelis-Menten; recombinant; pH 8, 22 °C; kcat 1.52 ± 0.04 s^-1, kcat/Km((S)-1-Pyrroline-5-carboxylate) 9.84e+05 M^-1 s^-1, Km((S)-1-Pyrroline-5-carboxylate) 1.5e-06 ± 4e-07 M, concentration((S)-1-Pyrroline-5-carboxylate) 2e-06 to 0.0001 M, concentration(Malonyl-CoA) 5e-05 M
  forward direction; rate law Michaelis-Menten; recombinant; pH 8, 22 °C; kcat/Km(Malonyl-CoA) 6.3e+05 M^-1 s^-1, Km(Malonyl-CoA) 2.7e-06 ± 9e-07 M, concentration(Malonyl-CoA) 1e-06 to 2.5e-05 M, kcat 1.7 ± 0.2 s^-1, concentration((S)-1-Pyrroline-5-carboxylate) 0.0005 M

Reaction: H2O + Malonyl-CoA + (S)-1-Pyrroline-5-carboxylate <-> Coenzyme A + CO2 + (2S,5S)-5-Carboxymethylproline (SABIO-RK)